Curated chemical-gene interactions, Comparative Toxicogenomics Database
Organism: Homo sapiens

Effects on cell and tissue processes:
- the compound inhibits the reaction [Sildenafil Citrate results in increased vasodilation], in Chorion, Arteries (PMID 19389232)

Compound: 8-bromo-beta-phenyl-1,N(2)-ethenoguanosine 3',5'-cyclic monophosphorothioate (MeSH C098740)
